Defective FV causes thrombophilia

Organism: Homo sapiens
Source: Reactome R-HSA-9930483

This Reactome pathway describes selected factor V (FV) variants such as R534Q, A540V, R334T and I387T, associated with inherited resistance to activated protein C (APC), a natural anticoagulant, that regulates clot formation by cleaving FVa at several sites, including R334 and R534.
Evidence (PubMed): 36695379, 38404937, 14695241, 27090446, 8164741, 9454742

Part of: Defects of Coagulation cascade
Sub-pathways:
- Defective cleavage of FV variant at a.a.534
- Defective cleavage of FV variant at R334

Participating genes (sub-pathways included) (3): F5, PROC, PROS1